CDP-diacylglycerol biosynthesis in Escherichia coli O81 (strain ED1a)

Class: Phospholipid metabolism

Sub-pathway: CDP-diacylglycerol from sn-glycerol 3-phosphate
Step 1 of 3: Glycerol-3-phosphate acyltransferase, gene plsB (ECED1_4756), UniProt B7N2P8, EC 2.3.1.15
  sn-glycerol 3-phosphate + an acyl-CoA = a 1-acyl-sn-glycero-3-phosphate + CoA [RHEA:15325]
  Location: Cell inner membrane; Peripheral membrane protein; Cytoplasmic side
  Evidence for the pathway: by sequence model
